Organism: Catharanthus roseus (Madagascar periwinkle) (Vinca rosea)

Sub-pathway: malonyl-CoA from acetyl-CoA
Step 1 of 1: Acetyl-CoA carboxylase, UniProt P85438, EC 6.4.1.2
  hydrogencarbonate + acetyl-CoA + ATP = malonyl-CoA + ADP + phosphate + H(+) [RHEA:11308]
  Evidence for the pathway: by similarity

Pathway: malonyl-CoA biosynthesis (lipid metabolism) in Catharanthus roseus (Madagascar periwinkle) (Vinca rosea).
